ZNF30 (Homo sapiens): relations recorded in Comparative Toxicogenomics Database
This database curates links between chemicals and genes. Its gene-to-gene pairs are inferred by rule, often only because both genes are linked to the same chemical, so the cited papers may not show a direct effect.

ZNF30 is affected by 2,3,7,8-tetrachlorodibenzodioxine [PMID 20106945, 21632981]; 4,4'-sulfonyldiphenol [PMID 31601247]; CGP 52608 [PMID 28238834]; Delta(9)-tetrahydrocannabinol [PMID 29691375]; N(alpha)-methyl-L-tryptophan [PMID 31054353]; acrolein [PMID 32699268]; aflatoxin B1 [PMID 21641981]; alpha-pinene [PMID 32699268]; atrazine [PMID 22378314]; benzo[a]pyrene [PMID 27901495]; bisphenol A [PMID 31601247]; cadmium atom [PMID 35301059]; cisplatin [PMID 27392435]; cyclosporin A [PMID 20106945]; dicrotophos [PMID 28302478]; iron dichloride [PMID 35984750]; ozone [PMID 32699268]; quercetin [PMID 21632981]; temozolomide [PMID 31758290]; tungsten molecular entity [PMID 28666766]; volatile organic compound [PMID 32699268].
ZNF30 is in a complex with RORA.